dopamine 3-O-sulfate
Mus musculus, Comparative Toxicogenomics Database, MeSH C007558

Effects on cell and tissue processes:
- Chlorogenic Acid affects the reaction [[sodium arsenate affects metabolic process] which affects the abundance of dopamine 3-O-sulfate], in Intestines (PMID 37797956)
- [sodium arsenate affects metabolic process] which affects the abundance of dopamine 3-O-sulfate, in Intestines (PMID 37797956)
